# MAGUK p55 subfamily member 5
KEGG ortholog K06091
Symbol: MPP5, PALS1

Pathways
* Hippo signaling pathway (map04390)
* Hippo signaling pathway - fly (map04391)
* Cadherin signaling (map04519)
* Tight junction (map04530)
* Human papillomavirus infection (map05165)

Functional classification
* KEGG Orthology (KO) > Brite Hierarchies > Protein families: signaling and cellular processes > Domain-containing proteins not elsewhere classified
* Domain-containing proteins not elsewhere classified > PDZ domain-containing proteins > MAGUK family proteins

Genes in model organisms
* Homo sapiens (human): PALS1
* Mus musculus (house mouse): Pals1
* Drosophila melanogaster (fruit fly): sdt
* Caenorhabditis elegans (nematode): magu-2
* Rattus norvegicus (rat): Pals1
* Danio rerio (zebrafish): pals1a

References
* Kamberov E et al. Molecular cloning and characterization of Pals, proteins associated with mLin-7. J Biol Chem 275:11425-31 (2000) doi:10.1074/jbc.275.15.11425
